Tyrosine metabolism in an organism that the file does not name
Subsystem of OptFlux repository model iVW583, a genome-scale metabolic model of an organism that the file does not name. It holds 4 reactions and 4 genes.

1. aspartate transaminase (885), EC 2.6.1.1
   AKG + TYR ⇌ 4HPP + GLU  (cytoplasm)
   Genes: Contig1912.orf5

2. 4-hydroxyphenylpyruvate dioxygenase (884), EC 1.13.11.27
   4HPP + O2 → CO2 + HOMOGEN  (cytoplasm)
   Genes: Contig2006.orf1

3. aspartate transaminase (886), EC 2.6.1.1
   AKG + TYR ⇌ 4HPP + GLU  (cytoplasm)
   Genes: Contig945.orf2

4. aspartate transaminase (887), EC 2.6.1.1
   AKG + TYR ⇌ 4HPP + GLU  (cytoplasm)
   Genes: Contig1154.orf1